NPEPL1 (aminopeptidase-like 1)
Signalling relations curated in SPIKE. Organism: Homo sapiens.

Interacts with: C1QBP (IP) [PMID 16713569]